Pathway figure: Nuclear Receptors Resolve Endoplasmic Reticulum Stress to Improve Hepatic Insulin Resistance
Paper: Nuclear Receptors Resolve Endoplasmic Reticulum Stress to Improve Hepatic Insulin Resistance. Jae Man Lee. Diabetes Metab J. 2017 Feb;41(1):10-19. PMC5328691, F2
Automatic matches of the figure's words to Homo sapiens gene names (unchecked): ATF6, ELF2, ATF4, PLK3, ATF2, B3GAT3, CRELD1, MCFD2

Caption: . The role of nuclear receptor liver receptor homolog-1 (LRH-1) in endoplasmic reticulum (ER) stress resolution. In addition to the activation of three known canonical branches of unfolded protein response (UPR) pathways, LRH-1 is recruited to the promoter of polo-like kinase 3 (Plk3) gene upon ER stress. Moreover, ER stress increases transcription of Lrh-1 gene as well as its transcriptional activity probably via inositol-requiring enzyme 1 (IRE1) and/or activating transcription factor 6 (ATF6) dependent manner. PLK3, an atypical kinase phosphorylates ATF2, which induces the expression of its target genes including beta-1,3 glucuronyltransferase 3 (B3gat3), cysteine rich with EFG like domains 1 (Creld1), and multiple coagulation factor deficiency 2 (Mcfd2). Intriguingly, like liver-specific Lrh-1 knockout (KO) (Lrh-1LKO) mice, Plk3 KO mice or wild-type (WT) mice with hepatic overexpression of dominant negative ATF2 are also defective to resolve ER stress upon tunicamycin challenge. Therefore, identifying other potential ATF2 targeting genes as well as PLK3 substrates in both cytoplasm and nucleus could enrich our understanding of this unexpected but essential nuclear receptor-driven ER stress resolution pathway. BiP/GRP78, binding protein/glucose-regulated protein 78; PERK, PKR-like ER kinase; eIF2, eukaryotic initiation factor 2; XBP1s, shorter spliced form of X-box binding protein 1 (XBP1) mRNA; S1P/S2P, site 1 and site 2 proteases; ERAD, ER-associated degradation.
